One subsystem of RECON1, a genome-scale metabolic model of Homo sapiens: 44 reactions and 44 genes.

1. 5-Hydroxyindoleacetaldehyde:NAD+ oxidoreductase (mito), EC 1.2.1.3
   5-Hydroxyindoleacetaldehyde + H2O + NAD+ => 5-Hydroxyindoleacetate + 2 H+ + NADH  (mitochondria)
   Genes: ALDH2 or ALDH1B1 or ALDH4A1 or ALDH4A1

2. 5-Hydroxykynurenamine decarboxy-lyase, EC 4.1.1.28
   5-Hydroxykynurenine + H+ => 5-Hydroxykynurenamine + CO2  (cytosol)
   Genes: DDC

3. 5-Hydroxykynurenamine:oxygen oxidoreductase(deaminating)(flavin-containing), EC 1.4.3.4
   5-Hydroxykynurenamine + O2 => 4,6-Dihydroxyquinoline + Hydrogen peroxide + Ammonium  (cytosol)
   Genes: MAOA or MAOB

4. Acetyl-CoA C-acetyltransferase, EC 2.3.1.9
   2 Acetyl-CoA <=> Acetoacetyl-CoA + CoA  (cytosol)
   Genes: ACAT2

5. Acetyl CoA C acetyltransferase  mitochondrial, EC 2.3.1.9
   2 Acetyl-CoA <=> Acetoacetyl-CoA + CoA  (mitochondria)
   Genes: (HADHB and HADHA) or ACAT1

6. 3-Hydroxybutanoyl-CoA:NAD+ oxidoreductase, mitochondria, EC 1.1.1.35
   Acetoacetyl-CoA + H+ + NADH <=> (S)-3-Hydroxybutanoyl-CoA + NAD+  (mitochondria)
   Genes: HADH or (HADHB and HADHA) or HSD17B10

7. 3-Hydroxybutanoyl-CoA hydro-lyase, mitochondria, EC 4.2.1.150, 4.2.1.17, 4.2.1.55
   (S)-3-Hydroxybutanoyl-CoA <=> Crotonoyl-CoA + H2O  (mitochondria)
   Genes: ECHS1 or AUH or (HADHA and HADHB)

8. Aldehyde dehydrogenase  indole 3 acetaldehyde  NAD   mitochondrial, EC 1.2.1.3
   H2O + Indole 3 acetaldehyde + NAD+ => 2 H+ + Indole 3 acetate + NADH  (mitochondria)
   Genes: ALDH1B1 or ALDH2 or ALDH4A1 or ALDH4A1

9. Glutaryl-CoA dehydrogenase (mitochondria), EC 1.3.8.6, 1.3.99.7
   FAD + Glutaryl-CoA mitochondria + H+ => Crotonoyl-CoA + CO2 + FADH2  (mitochondria)
   Genes: GCDH or GCDH

10. (S)-3-Hydroxybutanoyl-CoA:NAD oxidoreductase, EC 1.1.1.35
   Acetoacetyl-CoA + H+ + NADH <=> (S)-3-Hydroxybutanoyl-CoA + NAD+  (peroxisome/glyoxysome)
   Genes: EHHADH or HSD17B4

11. (S)-3-Hydroxybutanoyl-CoA hydro-lyase, EC 4.2.1.150, 4.2.1.17, 4.2.1.55
   (S)-3-Hydroxybutanoyl-CoA <=> Crotonoyl-CoA + H2O  (peroxisome/glyoxysome)
   Genes: ECH1 or EHHADH

12. L-Tryptophan decarboxy-lyase, EC 4.1.1.28
   H+ + L-Tryptophan => CO2 + Tryptamine cytosol  (cytosol)
   Genes: DDC

13. Tryptamine:oxygen oxidoreductase(deaminating)(flavin-containing), EC 1.4.3.4, 1.4.3.22, 1.4.3.6, 1.4.3.21, 1.5.3.17, 1.4.3.5
   H2O + O2 + Tryptamine cytosol => Hydrogen peroxide + Indole 3 acetaldehyde + Ammonium  (cytosol)
   Genes: MAOA or MAOB or AOC2 or AOC1 or AOC2

14. Aldehyde dehydrogenase (indole-3-acetaldehyde, NAD), EC 1.2.1.3
   H2O + Indole 3 acetaldehyde + NAD+ => 2 H+ + Indole 3 acetate + NADH  (cytosol)
   Genes: ALDH9A1 or ALDH1A1 or ALDH7A1 or ALDH1A2 or ALDH1A2 or ALDH1A2 or ALDH3A2

15. L-Tryptophan,tetrahydrobiopterin:oxygen oxidoreductase (5-hydroxylating)
   O2 + Tetrahydrobiopterin + L-Tryptophan => 5-Hydroxy-L-tryptophan + Tetrahydrobiopterin-4a-carbinolamine  (cytosol)
   Genes: TPH2 or TPH1

16. 5-Hydroxy-L-tryptophan decarboxy-lyase, EC 4.1.1.28
   5-Hydroxy-L-tryptophan + H+ => CO2 + Serotonin  (cytosol)
   Genes: DDC

17. 5-Hydroxytryptamine:oxygen oxidoreductase(deaminating)(flavin-containing), EC 1.4.3.4, 1.4.3.22, 1.4.3.21
   H2O + O2 + Serotonin => 5-Hydroxyindoleacetaldehyde + Hydrogen peroxide + Ammonium  (cytosol)
   Genes: MAOB or MAOA

18. 5-Hydroxyindoleacetaldehyde:oxygen oxidoreductase, EC 1.2.3.1
   5-Hydroxyindoleacetaldehyde + H2O + O2 => 5-Hydroxyindoleacetate + Hydrogen peroxide + H+  (cytosol)
   Genes: AOX1

19. S-Adenosyl-L-methionine:N-acetylserotonin O-methyltransferase, EC 2.1.1.4
   5-Hydroxyindoleacetate + S-Adenosyl-L-methionine => 5-Methoxyindoleacetate + S-Adenosyl-L-homocysteine + H+  (cytosol)
   Genes: ASMT

20. 5-Hydroxyindoleacetaldehyde:NAD+ oxidoreductase, EC 1.2.1.3
   5-Hydroxyindoleacetaldehyde + H2O + NAD+ => 5-Hydroxyindoleacetate + 2 H+ + NADH  (cytosol)
   Genes: ALDH7A1 or ALDH1A2 or ALDH1A2 or ALDH3A2 or ALDH1A1 or ALDH1A2 or ALDH9A1

21. 5-Hydroxytryptamine:oxygen 2,3-dioxygenase (indole-decyclizing), EC 1.13.11.52
   O2 + Serotonin => Formyl-5-hydroxykynurenamine  (cytosol)
   Genes: IDO1

22. Acetyl-CoA:aralkylamine N-acetyltransferase, EC 2.3.1.87
   Acetyl-CoA + Serotonin => N-Acetylserotonin + CoA + H+  (cytosol)
   Genes: AANAT

23. S-Adenosyl-L-homocysteine:N-acetylserotonin O-methyltransferase, EC 2.1.1.4
   N-Acetylserotonin + S-Adenosyl-L-methionine => S-Adenosyl-L-homocysteine + H+ + Melatn c  (cytosol)
   Genes: ASMT

24. Melatonin:oxygen 2,3-dioxygenase (indole-decyclizing), EC 1.13.11.52
   Melatn c + O2 => Formyl-N-acetyl-5-methoxykynurenamine  (cytosol)
   Genes: IDO1

25. Melatonin:NADP oxidoreductase
   H+ + Melatn c + NADPH + O2 => 6hoxmelatn c + H2O + NADP+  (cytosol)
   Genes: CYP1A2 or CYP1A1 or CYP1B1 or CYP2C19

26. S-Adenosyl-L-methionine:amine N-methyltransferase (srtn), EC 2.1.1.49
   S-Adenosyl-L-methionine + Serotonin => S-Adenosyl-L-homocysteine + H+ + N-Methylserotonin  (cytosol)
   Genes: INMT

27. 5-Hydroxy-L-tryptophan:oxygen 2,3-dioxygenase (indole-decyclizing), EC 1.13.11.52
   5-Hydroxy-L-tryptophan + O2 => 5-Hydroxy-N-formylkynurenine  (cytosol)
   Genes: IDO1

28. L Tryptophanoxygen 2 3 oxidoreductase  decyclizing, EC 1.13.11.52, 1.13.11.11
   O2 + L-Tryptophan => L Formylkynurenine  (cytosol)
   Genes: TDO2

29. N Formyl L kynurenine amidohydrolase, EC 3.5.1.9
   L Formylkynurenine + H2O => L Kynurenine + Formate + H+  (cytosol)

30. Kynureninase, EC 3.7.1.3
   L Kynurenine + H2O => L-Alanine + Anthranilate + H+  (cytosol)
   Genes: KYNU

31. Kynurenine 3 monooxygenase, EC 1.14.13.9
   L Kynurenine + H+ + NADPH + O2 => H2O + 3 Hydroxy L kynurenine + NADP+  (cytosol)
   Genes: KMO

32. 3-Hydroxy-L-kynurenine:2-oxoglutarate aminotransferase, EC 2.6.1.7
   2-Oxoglutarate + 3 Hydroxy L kynurenine => 4-(2-Amino-3-hydroxyphenyl)-2,4-dioxobutanoate + L-Glutamate  (cytosol)
   Genes: KYAT1 or AADAT or AADAT

33. 3-Hydroxykynurenamine decarboxy-lyase, EC 4.1.1.-
   3 Hydroxy L kynurenine + H+ => 3-Hydroxykynurenamine + CO2  (cytosol)
   Genes: DDC

34. 3-Hydroxykynurenamine:oxygen oxidoreductase(deaminating)(flavin-containing), EC 1.4.3.4
   3-Hydroxykynurenamine + O2 => 4,8-Dihydroxyquinoline + Hydrogen peroxide + Ammonium  (cytosol)
   Genes: MAOA or MAOB

35. 3 Hydroxy L kynurenine hydrolase, EC 3.7.1.3
   H2O + 3 Hydroxy L kynurenine => 3 Hydroxyanthranilate + L-Alanine  (cytosol)
   Genes: KYNU

36. 3 hydroxyanthranilate 3 4 dioxygenase, EC 1.13.11.6
   3 Hydroxyanthranilate + O2 => 2 Amino 3 carboxymuconate semialdehyde + H+  (cytosol)
   Genes: HAAO

37. Quinolinate Synthase  Eukaryotic
   2 Amino 3 carboxymuconate semialdehyde => H2O + H+ + Quinolinate  (cytosol)

38. Picolinic acid decarboxylase, EC 4.1.1.45
   2 Amino 3 carboxymuconate semialdehyde + H+ => 2-Aminomuconate 6-semialdehyde + CO2  (cytosol)
   Genes: ACMSD

39. Aminomuconate-semialdehyde dehydrogenase, EC 1.2.1.32
   2-Aminomuconate 6-semialdehyde + H2O + NAD+ => 2-Aminomuconate + 2 H+ + NADH  (cytosol)

40. 2-aminomuconate reductase, EC 1.5.1.-
   2-Aminomuconate + H2O + H+ + NADPH => 2 Oxoadipate + NADP+ + Ammonium  (cytosol)

41. 2-oxoadipate shuttle (cytosol/mitochondria)
   2 Oxoadipate [cytosol] + 2-Oxoglutarate [mitochondria] <=> 2 Oxoadipate [mitochondria] + 2-Oxoglutarate [cytosol]
   Genes: SLC25A21

42. L-Kynurenine:2-oxoglutarate aminotransferase, EC 2.6.1.7
   L Kynurenine + 2-Oxoglutarate => 4-(2-Aminophenyl)-2,4-dioxobutanoate + L-Glutamate  (cytosol)
   Genes: KYAT1 or AADAT or AADAT

43. 4-(2-Aminophenyl)-2,4-dioxobutanoate dehydratase
   4-(2-Aminophenyl)-2,4-dioxobutanoate => H2O + 4-Hydroxy-2-quinolinecarboxylic acid  (cytosol)

44. L-Formylkynurenine hydrolase, EC 3.7.1.3
   L Formylkynurenine + H2O => L-Alanine + H+ + N-Formylanthranilate  (cytosol)
   Genes: KYNU

Genes: SLC25A21, HAAO, DDC, AOX1, ALDH7A1, ALDH1A2, ALDH3A2, ALDH1A1, ALDH9A1, ALDH2, ALDH1B1, ALDH4A1, MAOB, MAOA, IDO1, KYAT1, AADAT, ACAT2, HADHB, HADHA, ACAT1, ASMT, ECHS1, AUH, ECH1, EHHADH, GCDH, KYNU, HADH, HSD17B10, HSD17B4, KMO, CYP1A2, CYP1A1, CYP1B1, CYP2C19, ACMSD, AANAT, INMT, TPH2, TPH1, TDO2, AOC2, AOC1

Subsystem: Tryptophan metabolism